Models for RHAMM-regulated motogenic signaling in keratinocytes and temporal-spatial coordination of keratinocyte and fibroblast migration in excisional wounds
Cell-specific expression of the transcriptional regulator RHAMM provides a timing mechanism that controls appropriate wound re-epithelialization. Cornelia Tolg, et al. J Biol Chem. 2020 Apr 17;295(16):5427-5448. PMC7170511, F16

Models for RHAMM-regulated motogenic signaling in keratinocytes and temporal-spatial coordination of keratinocyte and fibroblast migration in excisional wounds. A, signaling model for regulation of keratinocyte migration by RHAMM. RHAMM/CD44 interactions block EGFR-regulated ERK1/2 activity and downstream expression of the motogenic target gene, MMP-9. Blocking extracellular RHAMM function releases the pathway and stimulates the expression and release of MMP-9, which promotes CD44 shedding, resulting in increased keratinocyte migration. B, RHAMM expression is ubiquitous in wounds by 24 h after excisional injury and then decreases over time. Maximal expression corresponds to influx of innate immune cells and initiation of fibroblast migration to form granulation tissue. As RHAMM protein levels decrease, keratinocyte migration is initiated. Aberrant RHAMM expression alters the timing of keratinocyte and fibroblast migration resulting in altered rate of wound closure and dysregulated differentiation within the wound site.

Possible Homo sapiens genes, matched automatically to the figure's text: CD44, EGFR, MMP9
